A KEGG BRITE hierarchy

Eukaryotic type:
Initiation factors
  eIF-1
    K03236 EIF1A; translation initiation factor 1A
    K03113 EIF1, SUI1; translation initiation factor 1
  eIF-2
    K03237 EIF2S1; translation initiation factor 2 subunit 1
    K03238 EIF2S2; translation initiation factor 2 subunit 2
    K03242 EIF2S3; translation initiation factor 2 subunit 3
  eIF-2A
    K15026 EIF2A; translation initiation factor 2A
  eIF-2B
    K03239 EIF2B1; translation initiation factor eIF-2B subunit alpha
    K03754 EIF2B2; translation initiation factor eIF-2B subunit beta
    K03241 EIF2B3; translation initiation factor eIF-2B subunit gamma
    K03680 EIF2B4; translation initiation factor eIF-2B subunit delta
    K03240 EIF2B5; translation initiation factor eIF-2B subunit epsilon
  eIF-2D
    K15027 EIF2D; translation initiation factor 2D
  eIF-5
    K03262 EIF5; translation initiation factor 5
    K03263 EIF5A; translation initiation factor 5A
    K03243 EIF5B; translation initiation factor 5B
  eIF-6
    K03264 EIF6; translation initiation factor 6
  eIF-3
    K03254 EIF3A; translation initiation factor 3 subunit A
    K03253 EIF3B; translation initiation factor 3 subunit B
    K03252 EIF3C; translation initiation factor 3 subunit C
    K03251 EIF3D; translation initiation factor 3 subunit D
    K03250 EIF3E, INT6; translation initiation factor 3 subunit E
    K03249 EIF3F; translation initiation factor 3 subunit F
    K03248 EIF3G; translation initiation factor 3 subunit G
    K03247 EIF3H; translation initiation factor 3 subunit H
    K03246 EIF3I; translation initiation factor 3 subunit I
    K03245 EIF3J; translation initiation factor 3 subunit J
    K15028 EIF3K; translation initiation factor 3 subunit K
    K15029 EIF3L; translation initiation factor 3 subunit L
    K15030 EIF3M; translation initiation factor 3 subunit M
  eIF-4
    K03257 EIF4A; translation initiation factor 4A
    K13025 EIF4A3, FAL1; ATP-dependent RNA helicase [EC:5.6.2.7]
    K03258 EIF4B; translation initiation factor 4B
    K03259 EIF4E; translation initiation factor 4E
    K03260 EIF4G; translation initiation factor 4G
    K24086 EIF4H; translation initiation factor 4H
    K03261 CAF20; cap-associated protein CAF20
  MTIFs
    K02519 infB, MTIF2; translation initiation factor IF-2
    K02520 infC, MTIF3; translation initiation factor IF-3
  Initiation associated factors
    K06184 ABCF1; ATP-binding cassette, subfamily F, member 1
    K06158 ABCF3; ATP-binding cassette, subfamily F, member 3
    K03255 TIF31, CLU1; protein TIF31
    K13184 DHX9; ATP-dependent RNA/DNA helicase DHX9 [EC:5.6.2.6 5.6.2.4]
    K18995 DHX29; ATP-dependent RNA helicase DHX29 [EC:5.6.2.6]
    K14442 DHX36, RHAU; ATP-dependent RNA helicase DHX36 [EC:5.6.2.6]
    K13026 DHX57; ATP-dependent RNA helicase DHX57 [EC:5.6.2.6]
    K27570 DAP; death-associated protein 1
    K19036 IGHMBP2; ATP-dependent RNA/DNA helicase IGHMBP2 [EC:5.6.2.5 5.6.2.3]
    K23325 TBL2; transducin beta-like protein 2
    K18710 SLBP; histone RNA hairpin-binding protein
    K27834 MIF4GD, SLIP1, CTIF; MIF4G domain-containing protein
    K28153 CDC123; translation initiation factor eIF2 assembly protein
    K16194 EIF2AK1; eukaryotic translation initiation factor 2-alpha kinase 1 [EC:2.7.11.1]
    K16195 EIF2AK2; eukaryotic translation initiation factor 2-alpha kinase 2 [EC:2.7.11.1]
    K08860 EIF2AK3, PERK; eukaryotic translation initiation factor 2-alpha kinase 3 [EC:2.7.11.1]
    K16196 EIF2AK4, GCN2; eukaryotic translation initiation factor 2-alpha kinase 4 [EC:2.7.11.1]
    K28917 GCN1; eIF-2-alpha kinase activator
    K15908 EAP1; protein EAP1
Elongation factors
  K03231 EEF1A; elongation factor 1-alpha
  K03232 EEF1B; elongation factor 1-beta
  K03233 EEF1G; elongation factor 1-gamma
  K15410 EEF1D; elongation factor 1-delta
  K03234 EEF2; elongation factor 2
  K03235 EF3, TEF3; elongation factor 3
  K02357 tsf, TSFM; elongation factor Ts
  K02358 tuf, TUFM; elongation factor Tu
  K02355 fusA, GFM, EFG; elongation factor G
  K03833 selB, EEFSEC; selenocysteine-specific elongation factor
  Elongation associated factors
    K07561 DPH1, dph2; 2-(3-amino-3-carboxypropyl)histidine synthase [EC:2.5.1.108]
    K17866 DPH2; diphthamide biosynthesis protein 2
    K15455 DPH3, KTI11; diphthamide biosynthesis protein 3
    K17867 DPH4, DNAJC24; diphthamide biosynthesis protein 4
    K00586 DPH5; diphthine methyl ester synthase [EC:2.1.1.314]
    K06927 DPH6; diphthine-ammonia ligase [EC:6.3.1.14]
    K17868 DPH7, RRT2; diphthine methyl ester acylhydrolase [EC:3.1.1.97]
    K19539 SECISBP2, SBP2; selenocysteine insertion sequence-binding protein 2
    K22855 EEF1AKMT1, EFM5; EEF1A lysine methyltransferase 1 [EC:2.1.1.-]
    K22856 EEF1AKMT2, EFM4, METTL10; EEF1A lysine methyltransferase 2 [EC:2.1.1.-]
    K21803 METTL21B, EEF1AKMT3; EEF1A lysine methyltransferase 3 [EC:2.1.1.-]
    K22857 EEF1AKMT4; EEF1A lysine methyltransferase 4 [EC:2.1.1.-]
    K25166 EEF1AKNMT, METTL13; eEF1A lysine and N-terminal methyltransferase [EC:2.1.1.-]
    K17878 NNT1; EEF1A N-terminal glycine/lysine methyltransferase [EC:2.1.1.-]
    K22696 EEF2KMT; protein-lysine N-methyltransferase EEF2KMT [EC:2.1.1.-]
    K24887 GTPBP1; GTP-binding protein 1
    K06944 DRG1, RBG1; developmentally-regulated GTP-binding protein 1 [EC:3.6.5.-]
    K27705 DRG2, RBG2; developmentally-regulated GTP-binding protein 2 [EC:3.6.5.-]
    K27706 ZC3H15, TMA46; zinc finger CCCH domain-containing protein 15
Release factors
  K03265 ETF1, ERF1; peptide chain release factor subunit 1
  K03267 ERF3, GSPT; peptide chain release factor subunit 3
  K15031 MTERF; mitochondrial transcription termination factor family protein
  K15033 MRPL58, ICT1; peptidyl-tRNA hydrolase ICT1 (large subunit ribosomal protein L58) [EC:3.1.1.29]
  K02835 prfA, MTRF1, MRF1; peptide chain release factor 1
  K02838 frr, MRRF, RRF; ribosome recycling factor
  K02493 hemK, prmC, HEMK; release factor glutamine methyltransferase [EC:2.1.1.297]
  K19589 N6AMT1; release factor glutamine methyltransferase [EC:2.1.1.297]
  K15448 TRM112, TRMT112; multifunctional methyltransferase subunit TRM112
  K01056 PTH1, PTRH1, pth, spoVC; peptidyl-tRNA hydrolase, PTH1 family [EC:3.1.1.29]
  K04794 PTH2, PTRH2; peptidyl-tRNA hydrolase, PTH2 family [EC:3.1.1.29]
  Termination associated factors
    K28831 JMJD4; 2-oxoglutarate and iron-dependent oxygenase [EC:1.14.11.-]
    K24029 OGFOD1, TPA1; prolyl 3-hydroxylase /prolyl 3,4-dihydroxylase [EC:1.14.11.-]
    K29109 ETT1; enhancer of translation termination 1

Prokaryotic type:
Initiation factors
  K02518 infA; translation initiation factor IF-1
  K02519 infB, MTIF2; translation initiation factor IF-2
  K02520 infC, MTIF3; translation initiation factor IF-3
Elongation factors
  K02357 tsf, TSFM; elongation factor Ts
  K02358 tuf, TUFM; elongation factor Tu
  K02355 fusA, GFM, EFG; elongation factor G
  K02356 efp; elongation factor P
  K03833 selB, EEFSEC; selenocysteine-specific elongation factor
  K04568 epmA, poxA; elongation factor P--(R)-beta-lysine ligase [EC:6.3.1.-]
  K19810 epmB; L-lysine 2,3-aminomutase [EC:5.4.3.-]
  K09906 epmC; elongation factor P hydroxylase [EC:1.14.-.-]
Release factors
  K02835 prfA, MTRF1, MRF1; peptide chain release factor 1
  K02836 prfB; peptide chain release factor 2
  K02837 prfC; peptide chain release factor 3
  K02838 frr, MRRF, RRF; ribosome recycling factor
  K02839 prfH; peptide chain release factor
  K09890 arfA; alternative ribosome-rescue factor
  K15034 yaeJ; ribosome-associated protein
  K02493 hemK, prmC, HEMK; release factor glutamine methyltransferase [EC:2.1.1.297]
  K01056 PTH1, PTRH1, pth, spoVC; peptidyl-tRNA hydrolase, PTH1 family [EC:3.1.1.29]
  K04794 PTH2, PTRH2; peptidyl-tRNA hydrolase, PTH2 family [EC:3.1.1.29]

The hierarchy described above: Translation Factors
KEGG BRITE hierarchy ko03012
